coumarin metabolism (to melilotic acid)

Organisms with evidence: Melilotus albus
Source: PlantCyc 17.0

Reactions in order:
1. H+ + coumarin + NADPH => 3,4-dihydrocoumarin + NADP+ (EC 1.3; RXN-8250)
   no enzyme is linked to this step in the database
2. H2O + 3,4-dihydrocoumarin => H+ + melilotate (EC 3.1.1.35; DIHYDROCOUMARIN-LIPASE-RXN)
   enzyme: dihydrocoumarin hydrolase [Melilotus albus], gene not recorded; activated by Ni2+; inhibited by copper sulfate, Zn2+; evidence: PMID 14458747. Note: The enzyme hydrolyzing dihydrocoumarin to form melilotic acid, i.e. dihydrocoumarin hydrolase has been identified and partially purified form shoots of white sweet clover (Melilotus alba). Although enzyme activity was demonstrated in all parts of the plant the highest activity of dihydrocoumarin hydrolase was extracted from the shoots. The substrate specificity of the enzyme was restricted to phenolic compounds with lactone structure, lactones lacking the benzene ring were not accepted.

Identifier: PWY-5319
Pathway class: Phenylpropanoid Derivative Degradation; Coumarins Biosynthesis
Linked pathways: coumarin -> coumarin biosynthesis (via 2-coumarate)
Expected taxonomic range: Magnoliopsida
References: PMID 13673026, 13753452, 14458747

Summary:
General background: Coumarins are widespread among plants and found in especially high concentrations and structural variations in members of the carrot family. Coumarin is not a dead end product of a metabolic pathway but has been demonstrated to be readily metabolized either as the free [PMID 13673026] or the corresponding glucosylated compound [PMID 13753452]. When administered to excised clover shoots, coumarin was rapidly converted to melilotyl glucoside, melilotic acid and two other unidentified products. In contrast, o-coumaric acid was not formed during that experiment indicating that the formation of free melilotic acid as the main product of this metabolic pathway proceeds via a hydrogenated intermediate of coumarin [PMID 13673026]. About the pathway: The formation of melilotic acid from coumarin has been proposed to occur in two steps. The first step involves the hydrogenation of coumarin yielding dihydrocoumarin. This reaction is very slow and appears to be the rate-limiting step of this pathway [PMID 14458747]. However, a corresponding enzyme has not yet been described and remains to be characterized. At a much faster rate dihydrocoumarin is been converted to melilotic acid by dihydrocoumarin hydrolase, an enzyme that has been identified in roots and shoots of Melilotus alba. Because of that rapid conversion dihydrocoumarin does not accumulate in those plants. Although the enzyme accepts also other substrates such as 7-hydroxydihydrocoumarin and homogentisic acid lactone, dihydrocoumarin represents the only natural occurring substrate found in plants [PMID 14458747]. The activity of dihydrocoumarin hydrolase (synonym: dihydrocoumarin lactonase) has only been demonstrated in plants that actively synthesize coumarin (compare coumarin biosynthesis (via 2-coumarate)). For that reason it has been proposed that the enzyme is limited to those species. White sweet clover (Melilotus alba) and yellow sweet clover (Melilotus officinalis) had been shown to possess the highest enzyme activity among the set of plants tested [PMID 14458747].
